Autophagy
Parkinson's Disease Map. Organism: Homo sapiens.

Steps:
1. PIK3C3 [neuron] + BECN1 [neuron] + DYNLL1 [microtubule] => anchored PI3K III complex (DYNLL1:AMBRA1:PI3K III complex (BECN1:PIK3R4:PIK3C3)) [microtubule] (stimulated by AMBRA1 [neuron]; PMID 20921139)
2. anchored PI3K III complex (DYNLL1:AMBRA1:PI3K III complex (BECN1:PIK3R4:PIK3C3)) [microtubule] => released PI3K III complex (PI3K III complex (PIK3C3:BECN1:PIK3R4):AMBRA1 {phosphorylated}) [neuron] (catalysed by ULK1 complex (ULK1 {phosphorylated at S757}:ATG101:ATG13 {phosphorylated at S355}:RB1CC1 {phosphorylated}) {active} [neuron]; PMID 20921139)
3. released PI3K III complex (PI3K III complex (PIK3C3:BECN1:PIK3R4):AMBRA1 {phosphorylated}) [neuron] + RUBCN [neuron] => Rubicon:PIK3C3 (PIK3C3:RUBCN) [neuron] (PMID 21062745)
4. released PI3K III complex (PI3K III complex (PIK3C3:BECN1:PIK3R4):AMBRA1 {phosphorylated}) [neuron] => AMBRA1 {phosphorylated} [ER] + PI3K III complex (PIK3C3:PIK3R4:BECN1) [neuron] (dissociation; inhibited by Rubicon:PIK3C3 (PIK3C3:RUBCN) [neuron]; PMID 20921139, 20356743)
5. ATG14 [ER] + PI3K III complex (PIK3C3:PIK3R4:BECN1) [neuron] => PI3K III complex (ATG14:PIK3C3:BECN1:PIK3R4) [ER] (PMID 21187343, 20713597)
6. PI3K III complex (PIK3C3:PIK3R4:BECN1) [neuron] => PIK3 complex (PIK3C3 {phosphorylated at T159}:PIK3R4) {phosphorylated} [neuron] + BECN1 [neuron] (dissociation; catalysed by CDK5:p25 (CDK5R1 (p25):CDK5 {active}) [neuron]; PMID 20513426)
7. PI3K III complex (ATG14:PIK3C3:BECN1:PIK3R4) [ER] => PI3K III complex (PIK3R4:BECN1:ATG14:PIK3C3 {phosphorylated at T159}) [ER] (catalysed by PRKD1 {phosphorylated} [neuron]; PMID 22095288)
8. PI3K III complex (PIK3R4:BECN1:ATG14:PIK3C3 {phosphorylated at T159}) [ER] + ULK1 complex (ATG13 {phosphorylated}:ATG101:RB1CC1 {phosphorylated}:ULK1 {phosphorylated at S757}) {active} [neuron] => ULK1-PI3K complex (PI3K III complex (BECN1:PIK3R4:PIK3C3 {phosphorylated at T159}:ATG14):ULK1 complex (ATG101:RB1CC1:ULK1 {phosphorylated at S757}:ATG13 {phosphorylated}) {active}) [ER] (association; catalysed by Exo84 Exocyst subcomplex (EXOC4:EXOC8:EXOC6:EXOC3:EXOC1:RALB {GTP, active}:EXOC7:EXOC5) [neuron]; PMID 21241894)
9. ULK1-PI3K complex (PI3K III complex (BECN1:PIK3R4:PIK3C3 {phosphorylated at T159}:ATG14):ULK1 complex (ATG101:RB1CC1:ULK1 {phosphorylated at S757}:ATG13 {phosphorylated}) {active}) [ER] activates PI3P [ER] (PMID 21801009)
10. PI3P [ER] => PI3P [omegasome] (transport; PMID 22078875)
11. PI3P [omegasome] + ZFYVE1 [omegasome] => ZFYVE1:PI3P [omegasome] (association; PMID 18725538)
12. WIPI2 [omegasome] + PI3P [omegasome] => WIPI:PI3P (WIPI2:PI3P) [omegasome] (association; PMID 20548331)
13. ER [ER] => omegasome [omegasome] (possibly catalysed by ZFYVE1:PI3P [omegasome]; PMID 22078875)
14. omegasome [omegasome] => phagophore [phagophore] (catalysed by WIPI:PI3P (WIPI2:PI3P) [omegasome]; PMID 20505359)
15. phagophore [phagophore] + SQSTM1:LC3 (SQSTM1:generic protein {ubiquitinated}:MAP1LC3B) [phagophore] => autophagosome [autophagosome] (catalysed by autophagosome formation [neuron]; PMID 20959619, 21884931)
16. autophagosome [autophagosome] + lysosome [lysosome] => autolysosome [autolysosome] (catalysed by VAMP8 [neuron], VTI1B [neuron]; PMID 18710944, 20089838)
17. autolysosome [autolysosome] => lysosome [lysosome] (PMID 24201109, 21772323)
18. autolysosome [autolysosome] => (degraded) (catalysed by autophagy [autolysosome]; PMID 21127245)
19. WIPI:PI3P (WIPI2:PI3P) [omegasome] => WIPI:PI3P (WIPI2) [phagophore] (transport; PMID 20505359)
20. LC3:PE (MAP1LC3B (fragment 2-120):PI3P:PE) [phagophore] => phagophore membrane [phagophore] (catalysed by WIPI:PI3P (WIPI2) [phagophore]; PMID 20505359)
21. BECN1 [neuron] + PRKN [neuron] => PRKN:BECN1 [neuron] (catalysed by mitochondrial depolarization [mitochondrion]; PMID 21555069)
22. BECN1 [neuron] + BCL2 [ER] => BCL2:BECN1 [ER] (association; catalysed by NAF1:ITPR1 [ER]; inhibited by BNIP3 [neuron], BNIP3L [neuron]; PMID 19273585, 20125189, 19325567)
23. BECN1 [neuron] + PINK1 [neuron] => PINK1:BECN1 [neuron] (PMID 20057503)
24. PRKN [neuron] => PRKN [mitochondrion] (transport; stimulated by mitochondrial depolarization [mitochondrion], PRKN:BECN1 [neuron]; PMID 21753002)
25. BCL2:BECN1 [ER] => BECN1 {phosphorylated at T119} [ER] (catalysed by DAPK1 [neuron]; PMID 19395874)
26. BCL2:BECN1 [ER] => BECN1 {fragment 1-149} [neuron] + BECN1 {fragment 150-450} [neuron] (cleavage; catalysed by CASP3 [neuron]; PMID 19713971, 21364619)
27. BCL2:BECN1 [ER] => BCL2 {phosphorylated at T69, phosphorylated at S80, phosphorylated at S89} [neuron] + BECN1 [neuron] (dissociation; catalysed by MAPK8 {active} [neuron]; PMID 18570871)
28. PINK1:BECN1 [neuron] activates PI3K III complex (PIK3C3:PIK3R4:BECN1) [neuron] (PMID 20057503)
29. AMBRA1 [mitochondrion] => PRKN:AMBRA1 [mitochondrion] (stimulated by mitochondrial depolarization [mitochondrion]; PMID 21753002)
30. AMBRA1 [neuron] => AMBRA1 [mitochondrion] (transport; stimulated by mitochondrial depolarization [mitochondrion]; PMID 21753002)
31. PRKN:AMBRA1 [mitochondrion] activates PI3K III complex (PIK3C3:PIK3R4:BECN1) [neuron] (PMID 21753002)
32. AMBRA1 [neuron] + PRKN [neuron] => PRKN:AMBRA1 [neuron] (PMID 21753002)
33. ER stress [neuron] activates DAPK1 [neuron] (PMID 22095288)
34. BCL2L1:BECN1 [ER] => BECN1 {phosphorylated at T119} [ER] (catalysed by DAPK1 [neuron]; PMID 19395874)
35. PRKD1 [neuron] => PRKD1 {phosphorylated} [neuron] (catalysed by DAPK1 [neuron]; PMID 22095288)
36. ROS [neuron] activates DAPK1 [neuron] (PMID 22095288)
37. BCL2L1:BECN1 [ER] => BECN1 [neuron] + BCL2 [neuron] (catalysed by VMP1 [neuron]; PMID 23316280)
38. TAB3:BECN1:TAB2 [ER] + MAP3K7 [neuron] => BECN1 [ER] + MAP3K7:TAB3:TAB2 [neuron] (PMID 22081109)
39. BCL2L1 [ER] + BECN1 [ER] => BCL2L1:BECN1 [ER] (PMID 16179260)
40. TAB3 [neuron] + BECN1 [ER] + TAB2 [neuron] => TAB3:BECN1:TAB2 [ER] (PMID 22081109)
41. ULK1 complex (ATG101:ATG13 {phosphorylated}:RB1CC1:ULK1 {phosphorylated at S757, phosphorylated at S777}) [neuron] => ULK1 complex (ATG13 {phosphorylated}:ULK1 {phosphorylated at S757}:ATG101:RB1CC1) [neuron] (catalysed by mTORC1 {active} [neuron]; PMID 21241894, 19225151, 19211835)
42. ULK1 complex (ATG101:ATG13 {phosphorylated}:RB1CC1:ULK1 {phosphorylated at S757, phosphorylated at S777}) [neuron] => ULK1 complex (ATG13 {phosphorylated}:ATG101:RB1CC1 {phosphorylated}:ULK1 {phosphorylated at S757}) {active} [neuron] (catalysed by ULK1 complex (ATG101:ATG13 {phosphorylated}:RB1CC1:ULK1 {phosphorylated at S757, phosphorylated at S777}) [neuron]; inhibited by ULK1 complex (ATG13 {phosphorylated}:ULK1 {phosphorylated at S757}:ATG101:RB1CC1) [neuron]; PMID 21241894, 19225151, 19211835)
43. ULK1 complex (RB1CC1:ULK1:ATG13:ATG101) [neuron] => ULK1 complex (ATG101:ATG13 {phosphorylated}:RB1CC1:ULK1 {phosphorylated at S757, phosphorylated at S777}) [neuron] (catalysed by AMPK {active} [neuron]; PMID 21258367)
44. MAP1LC3B {phosphorylated at S12} [neuron] => MAP1LC3B [neuron] (possibly catalysed by LRRK2 {G2019S mutation} [neuron], positive regulation of autophagy [neuron]; PMID 20713600)
45. MAP1LC3B [neuron] => MAP1LC3B (fragment 2-120) [neuron] (catalysed by ATG4B [neuron]; inhibited by MAP1LC3B {phosphorylated at S12} [neuron]; PMID 21175768, 15355958, 21187343, 22078875)
46. MAP1LC3B [neuron] + generic protein {ubiquitinated}:SQSTM1 [neuron] => SQSTM1:LC3 (SQSTM1:generic protein {ubiquitinated}:MAP1LC3B) [neuron] (association; PMID 17580304)
47. MAP1LC3B [neuron] => MAP1LC3B {acetylated at S12} [neuron] (catalysed by EP300 [neuron]; PMID 19124466)
48. MAP1LC3B [neuron] => MAP1LC3B {phosphorylated at S12} [neuron] (catalysed by PRKACA [neuron]; PMID 20713600)
49. ATG7 [neuron] + MAP1LC3B (fragment 2-120) [neuron] => LC3:ATG7 (MAP1LC3B (fragment 2-120):ATG7) [neuron] (association; PMID 21187343, 22078875)
50. LC3:ATG7 (MAP1LC3B (fragment 2-120):ATG7) [neuron] + ATG3 [neuron] => LC3:ATG3 (MAP1LC3B (fragment 2-120)) [phagophore] + ATG7 [neuron] (PMID 21187343, 22078875)
51. ATG12 [neuron] + ATG7 [neuron] => ATG7:ATG12 [neuron] (association; PMID 21187343)
52. ATG7 [neuron] => ATG7 {acetylated} [neuron] (catalysed by EP300 [neuron]; PMID 19124466)
53. ATG7:ATG12 [neuron] + ATG10 [neuron] => ATG10:ATG12 [neuron] + ATG7 [neuron] (PMID 21187343)
54. ATG10:ATG12 [neuron] + ATG5 [neuron] => ATG12:ATG5 [neuron] + ATG10 [neuron] (PMID 21187343)
55. ATG12:ATG5 [neuron] + ATG16L1 [phagophore] => ATG5:ATG3:ATG16L1:ATG12 [phagophore] (catalysed by PI3K III - VMP1 complex (PIK3R4:PIK3C3:VMP1:BECN1) [neuron]; PMID 18321988, 23316280, 22078875)
56. LC3:ATG3 (MAP1LC3B (fragment 2-120)) [phagophore] + PE [phagophore] => LC3:PE (MAP1LC3B (fragment 2-120):PI3P:PE) [phagophore] + ATG3 [neuron] (catalysed by ATG5:ATG3:ATG16L1:ATG12 [phagophore]; PMID 21187343, 22078875)
57. LC3:PE (MAP1LC3B (fragment 2-120):PI3P:PE) [phagophore] => MAP1LC3B (fragment 2-120) [neuron] + PE [phagophore] (catalysed by ATG4B [neuron]; PMID 21187343)
58. ATG7 {acetylated} [neuron] => ATG7 [neuron] (possibly catalysed by SIRT1 [neuron]; PMID 18296641)
59. SQSTM1:LC3 (SQSTM1:generic protein {ubiquitinated}:MAP1LC3B) [neuron] => SQSTM1:LC3 (SQSTM1:generic protein {ubiquitinated}:MAP1LC3B) [phagophore] (PMID 17580304)
60. MAP1LC3B {acetylated at S12} [neuron] => MAP1LC3B [neuron] (possibly catalysed by SIRT1 [neuron]; PMID 18296641)
61. ATG12 [neuron] => ATG12 {acetylated} [neuron] (catalysed by EP300 [neuron]; PMID 19124466)
62. ATG5 [neuron] => ATG5 {acetylated} [neuron] (catalysed by EP300 [neuron]; PMID 19124466)
63. ATG12 {acetylated} [neuron] => ATG12 [neuron] (possibly catalysed by SIRT1 [neuron]; PMID 18296641)
64. ATG5 {acetylated} [neuron] => ATG5 [neuron] (possibly catalysed by SIRT1 [neuron]; PMID 18296641)
65. CFLAR [neuron] inhibits ATG3 [neuron] (PMID 20548331)
66. ubiquilin (UBQLN2:UBQLN1:UBQLN4) [neuron] => (degraded) (catalysed by chaperone-mediated autophagy [lysosome]; PMID 20529957)
67. ubiquilin (UBQLN2:UBQLN1:UBQLN4) [neuron] inhibits LC3:PE (MAP1LC3B (fragment 2-120):PI3P:PE) [phagophore] (PMID 20529957)
68. rapamycin [neuron] may activate lysosome organization [neuron] (PMID 20844148, 21772323)
69. lysosome organization [neuron] activates lysosome [lysosome] (PMID 20844148, 21772323)
70. SQSTM1 [neuron] + generic protein {ubiquitinated} [neuron] => generic protein {ubiquitinated}:SQSTM1 [neuron] (association; PMID 17580304, 22017874)
71. HGS:PI3P [phagophore] activates autophagosome formation [neuron] (PMID 20548331)
72. LRRK2 [neuron] may inhibit SQSTM1 [neuron] (PMID 20457918, 22230652)
73. LRRK2 [neuron] may inhibit MAP1LC3B [neuron] (PMID 20457918, 22230652)
74. SQSTM1 [neuron] => SQSTM1 [neuron] (catalysed by Casein Kinase 2 complex (CSNK2A1:CSNK2B) [neuron]; PMID 22017874)
75. cytosolic calcium ion homeostasis [neuron] activates Ca2+ [neuron] (PMID 23773064)
76. Ca2+ [neuron] activates CAMKK2 {active} [neuron] (PMID 23773064)
77. CAMKK2 {active} [neuron] activates AMPK kinase activity [neuron] (PMID 23773064)
78. AMPK kinase activity [neuron] activates autophagosome formation [neuron] (PMID 23773064)
79. Exo84 Exocyst subcomplex (EXOC4:EXOC8:EXOC6:EXOC3:EXOC1:RALB {GTP, active}:EXOC7:EXOC5) [neuron] => Sec5 Exocyst subcomplex (EXOC6:EXOC7:EXOC3:EXOC2:EXOC4:EXOC1:EXOC5) [neuron] (PMID 21241894)
80. Sec5 Exocyst subcomplex (EXOC6:EXOC7:EXOC3:EXOC2:EXOC4:EXOC1:EXOC5) [neuron] => Exo84 Exocyst subcomplex (EXOC4:EXOC8:EXOC6:EXOC3:EXOC1:RALB {GTP, active}:EXOC7:EXOC5) [neuron] (catalysed by RALB {GTP, active} [neuron]; PMID 21241894)
81. RALB {GDP} [neuron] => RALB {GTP, active} [neuron] (PMID 21241894)
82. RALB {GTP, active} [neuron] => RALB {GDP} [neuron] (PMID 21241894)

Genes: ATG13, ULK1, ATG101, RB1CC1, EXOC4, EXOC8, EXOC6, EXOC3, EXOC1, RALB, EXOC7, EXOC5, EXOC2, TAB3, BECN1, TAB2, MAP3K7, BCL2L1, BCL2, NAF1, ITPR1, PIK3C3, PIK3R4, CDK5R1, CDK5, ATG14, ZFYVE1, WIPI2, ATG10, ATG12, ATG7, ATG5, VMP1, ATG3, ATG16L1, MAP1LC3B, HGS, CSNK2A1, CSNK2B, SQSTM1, UBQLN2, UBQLN1, UBQLN4, DYNLL1, AMBRA1, RUBCN, PRKN, PINK1, SIRT1, LAMP3, EP300, DAPK1, BNIP3L, VAMP8, PRKACA, BNIP3, MAPK8, LRRK2, CAMKK2, PRKD1, VTI1B, HSPA4, CFLAR, ATG4B, CASP3

Small molecules and drugs: PI3P, PE, rapamycin, ROS, Ca2+

Outcomes and processes: AMPK kinase activity, autophagosome formation, chaperone-mediated autophagy, positive regulation of autophagy, lysosome organization, mitochondrial depolarization, ER stress, cytosolic calcium ion homeostasis, autophagy